ModelSEED biochemistry: reactions without an EC number (Primary Database) (part 75 of 108)

21104 reactions.

UDP-L-rhamnose + alpha-D-galacturonosyl-[(1->2)-alpha-L-rhamnosyl-(1->4)-alpha-D-galacturonosyl](n) <=> UDP + H+ + [(1->2)-alpha-L-rhamnosyl-(1->4)-alpha-D-galacturonosyl](n+1)
  55736, rxn53957; Rhea 55736, 55737, 55738, 55739; not balanced as written (CPDFORMERROR)
H2O + oleuropein => D-Glucose + oleuropein aglycone
  55740, rxn53958; dG'0 -3.2 +/- 0.4 kcal/mol (eQuilibrator); Rhea 55740, 55741, 55742, 55743
4 H+ + CoM + HTP + 2 reduced [2Fe-2S]-[ferredoxin] + 2 oxidized coenzyme F420-(gamma-L-Glu)(n) <=> CoM-S-S-CoB + 2 oxidized [2Fe-2S]-[ferredoxin] + 2 reduced coenzyme F420-(gamma-L-Glu)(n)
  55744, rxn53959; Rhea 55744, 55745, 55746, 55747; not balanced as written (CPDFORMERROR)
2 H+ + CoM + HTP + 2 reduced [2Fe-2S]-[ferredoxin] <=> CoM-S-S-CoB + 2 H2 + 2 oxidized [2Fe-2S]-[ferredoxin]
  55748, rxn53960; Rhea 55748, 55749, 55750, 55751; not balanced as written (CPDFORMERROR)
2 CO2 + CoM + HTP + 2 reduced [2Fe-2S]-[ferredoxin] <=> 2 Formate + CoM-S-S-CoB + 2 oxidized [2Fe-2S]-[ferredoxin]
  55752, rxn53961; Rhea 55752, 55753, 55754, 55755; not balanced as written (CPDFORMERROR)
O2 + 2-Oxoglutarate + an N(2)-[(3R)-3-(2-saturated-acyloxy)acyl]-L-ornithine lipid <=> CO2 + Succinate + a 2-hydroxyornithine lipid
  55756, rxn53962; Rhea 55756, 55757, 55758, 55759
Long-Chain-Acyl-ACPs + a lyso-ornithine lipid <=> ACP + an N(2)-[(3R)-3-(acyloxy)acyl]-L-ornithine lipid
  55760, rxn53963; Rhea 55760, 55761, 55762, 55763; not balanced as written (MI:C:-15/H:-28/N:-1/O:-1/R:-1|CI:-2)
ATP + L-Amino acid + Jasmonic-Acids <=> PPi + AMP + H+ + Jasmonoyl-Amino-Acid-Conjugates
  55772, rxn53964; Rhea 55772, 55773, 55774, 55775
UDPglucuronate + all-trans-4-Hydroxyretinoic acid <=> UDP + H+ + 4-hydroxy-4-O-(beta-D-glucuronide)-all-trans-retinoate
  55776, rxn53965; dG'0 -0.9 +/- 0.6 kcal/mol (eQuilibrator); Rhea 55776, 55777, 55778, 55779
UDPglucuronate + all-trans-5,6-Epoxyretinoic acid <=> UDP + all-trans-5,6-epoxyretinoyl-1-O-(beta-D-glucuronate)
  55780, rxn53966; dG'0 3.6 +/- 0.7 kcal/mol (eQuilibrator); Rhea 55780, 55781, 55782, 55783
UDPglucuronate + all-trans-4-Oxoretinoic acid <=> UDP + all-trans-4-oxoretinoate 1-O-(beta-D-glucuronate)
  55784, rxn53967; dG'0 3.6 +/- 0.7 kcal/mol (eQuilibrator); Rhea 55784, 55785, 55786, 55787
O2 + 2 H+ + an N-acyleicosasphinganine + 2 Fe(II)-[cytochrome b5] <=> 2 H2O + an N-acyleicosasphing-4-enine + 2 Fe(III)-[cytochrome b5]
  55800, rxn53968; Rhea 55800, 55801, 55802, 55803; not balanced as written (CPDFORMERROR)
H2O + (R,R)-2-(9Z-octadecenoyl)-sn-glycero-3-phospho-(2'-(9Z-octadecenoyl)-3'-sn-glycerol) => H+ + Oleate + (R,R)-2-(9Z-octadecenoyl)-sn-glycero-3-phospho-(3'-sn-glycerol)
  55804, rxn53969; dG'0 -6.7 +/- 0.6 kcal/mol (eQuilibrator); Rhea 55804, 55805, 55806, 55807
O2 + 2 H+ + a dihydroceramide + 2 Fe(II)-[cytochrome b5] <=> H2O + a phytoceramide + 2 Fe(III)-[cytochrome b5]
  55808, rxn53970; Rhea 55808, 55809, 55810, 55811; not balanced as written (CPDFORMERROR)
H2O + 2 S-Adenosyl-L-methionine + a bacteriochlorophyllide d <=> 2 L-Methionine + 2 H+ + 2 5'-Deoxyadenosine + a bacteriochlorophyllide f
  55812, rxn53971; Rhea 55812, 55813, 55814, 55815
H2O + S-Adenosyl-L-methionine + a bacteriochlorophyllide d <=> L-Methionine + H+ + 5'-Deoxyadenosine + a 7(1)-hydroxybacteriochlorophyllide d
  55816, rxn53972; Rhea 55816, 55817, 55818, 55819
H2O + S-Adenosyl-L-methionine + a 7(1)-hydroxybacteriochlorophyllide d <=> L-Methionine + H+ + 5'-Deoxyadenosine + a 7(1),7(1)-dihydroxybacteriochlorophyllide d
  55820, rxn53973; Rhea 55820, 55821, 55822, 55823
a 7(1),7(1)-dihydroxybacteriochlorophyllide d <=> H2O + a bacteriochlorophyllide f
  55824, rxn53974; Rhea 55824, 55825, 55826, 55827
O2 + Cortisol + reduced [NADPH--hemoprotein reductase] <=> H2O + H+ + 6beta-hydroxycortisol + oxidized [NADPH--hemoprotein reductase]
  55828, rxn53975; Rhea 55828, 55829, 55830, 55831; not balanced as written (CPDFORMERROR)
O2 + Cortisone + reduced [NADPH--hemoprotein reductase] <=> H2O + H+ + 6beta-hydroxycortisone + oxidized [NADPH--hemoprotein reductase]
  55832, rxn53976; Rhea 55832, 55833, 55834, 55835; not balanced as written (CPDFORMERROR)
UDPglucuronate + Calcitriol <=> UDP + H+ + calcitriol 25-O-(beta-D-glucuronide)
  55836, rxn53977; Rhea 55836, 55837, 55838, 55839
UDPglucuronate + Calcidiol <=> UDP + H+ + calcidiol 25-O-(beta-D-glucuronide)
  55840, rxn53978; Rhea 55840, 55841, 55842, 55843
UDPglucuronate + Calcidiol <=> UDP + H+ + calcidiol 3-O-(beta-D-glucuronide)
  55844, rxn53979; dG'0 -0.6 +/- 0.6 kcal/mol (eQuilibrator); Rhea 55844, 55845, 55846, 55847
Acetyl-CoA + [(2->6)-alpha-D-glucosyl-(1->4)-N-acetyl-alpha-D-neuraminosyl](n) <=> CoA + [(2->6)-alpha-D-glucosyl-(1->4)-N,7-O-diacetyl-alpha-D-neuraminosyl](n)
  55848, rxn53980; Rhea 55848, 55849, 55850, 55851; not balanced as written (CPDFORMERROR)
Acetyl-CoA + [(2->6)-alpha-D-glucosyl-(1->4)-N-acetyl-alpha-D-neuraminosyl](n) <=> CoA + [(2->6)-alpha-D-glucosyl-(1->4)-N,O(9)-diacetyl-alpha-D-neuraminosyl](n)
  55852, rxn53981; Rhea 55852, 55853, 55854, 55855; not balanced as written (CPDFORMERROR)
O2 + Tretin M + reduced [NADPH--hemoprotein reductase] <=> H2O + H+ + all-trans-18-Hydroxyretinoic acid + oxidized [NADPH--hemoprotein reductase]
  55856, rxn53982; Rhea 55856, 55857, 55858, 55859; not balanced as written (CPDFORMERROR)
O2 + Tretin M + reduced [NADPH--hemoprotein reductase] <=> H2O + H+ + all-trans-5,6-Epoxyretinoic acid + oxidized [NADPH--hemoprotein reductase]
  55860, rxn53983; Rhea 55860, 55861, 55862, 55863; not balanced as written (CPDFORMERROR)
Oplophorus luciferin + apo-[aequorin] <=> apo-[aequorin]--coelenterazine
  55876, rxn53984; Rhea 55876, 55877, 55878, 55879; not balanced as written (CPDFORMERROR)
O2 + apo-[aequorin]--coelenterazine <=> [aequorin]
  55880, rxn53985; Rhea 55880, 55881, 55882, 55883; not balanced as written (CPDFORMERROR)
3 Ca2+ + [aequorin] <=> Aequorin-dioxetanone
  55884, rxn53986; Rhea 55884, 55885, 55886, 55887; not balanced as written (CPDFORMERROR)
Aequorin-dioxetanone <=> CO2 + [excited state blue fluorescent protein]
  55888, rxn53987; Rhea 55888, 55889, 55890, 55891; not balanced as written (CPDFORMERROR)
NADPH + O2 + H+ + a 2-all-trans-polyprenylphenol <=> H2O + NADP + a 3-(all-trans-polyprenyl)benzene-1,2-diol
  55892, rxn53988; Rhea 55892, 55893, 55894, 55895; not balanced as written (CPDFORMERROR)
O2 + [cis-1,4-isoprene](n) <=> (4Z,8Z)-4,8-dimethyl-12-oxotrideca-4,8-dienal + cis-1,4-isoprene(n-3)
  55920, rxn53989; Rhea 55920, 55921, 55922, 55923; not balanced as written (CPDFORMERROR)
O2 + Albendazole + reduced [NADPH--hemoprotein reductase] <=> H2O + H+ + Albendazole S-oxide + oxidized [NADPH--hemoprotein reductase]
  55924, rxn53990; Rhea 55924, 55925, 55926, 55927; not balanced as written (CPDFORMERROR)
O2 + fenbendazole + reduced [NADPH--hemoprotein reductase] <=> H2O + H+ + fenbendazole S-oxide + oxidized [NADPH--hemoprotein reductase]
  55928, rxn53991; Rhea 55928, 55929, 55930, 55931; not balanced as written (CPDFORMERROR)
H2O + 3-O-(5'-adenylyl)-L-threonyl-[protein] <=> AMP + H+ + L-threonyl-[protein]
  55932, rxn53992; Rhea 55932, 55933, 55934, 55935; not balanced as written (CPDFORMERROR)
NAD + all-trans-4-hydroxyretinol <=> NADH + H+ + all-trans-4-hydroxyretinal
  55936, rxn53993; dG'0 6.9 +/- 0.3 kcal/mol (eQuilibrator); Rhea 55936, 55937, 55938, 55939
NAD + all-trans-3,4-didehydroretinol <=> NADH + H+ + Retinene 2
  55940, rxn53994; dG'0 6.9 +/- 0.3 kcal/mol (eQuilibrator); Rhea 55940, 55941, 55942, 55943
2-Chloroethanol + 2 Fe(III)-[cytochrome c] <=> 2 H+ + 2-Chloroethanal + 2 Fe(II)-[cytochrome c]
  55944, rxn53995; Rhea 55944, 55945, 55946, 55947; not balanced as written (CPDFORMERROR)
H2O + D-Alanine + Sulfur-Acceptors <=> NH3 + Pyruvate + 2 H+ + Donor-H2
  55948, rxn53996; Rhea 55948, 55949, 55950, 55951; not balanced as written (CI:2)
GDP-mannose + an inositol-1-phosphoceramide <=> GDP + H+ + a mannosylinositol-1-phospho-N-acyl-sphingoid base
  55952, rxn53997; Rhea 55952, 55953, 55954, 55955
O2 + 2 H+ + Oleate + Donor-H2 <=> H2O + Ricinoleic acid + Sulfur-Acceptors
  55956, rxn53998; Rhea 55956, 55957, 55958, 55959; not balanced as written (CI:-2)
ATP + CoA + gamma-butyrobetaine <=> PPi + AMP + gamma-butyrobetainyl-CoA
  55960, rxn53999; dG'0 -1.6 +/- 0.4 kcal/mol (eQuilibrator); Rhea 55960, 55961, 55962, 55963
GTP + 1,2-dihexadecanoyl-sn-glycero-3-phospho-(1D-myo-inositol-5-phosphate) <=> GDP + H+ + 1,2-dihexadecanoyl-sn-glycero-3-phospho-(1D-myo-inositol-4,5-bisphosphate)
  55964, rxn54000; dG'0 -1.6 +/- 0.6 kcal/mol (eQuilibrator); Rhea 55964, 55965, 55966, 55967
H2O + a 1,2-saturated acyl-CoA + an acyl-CoA <=> 2 CoA + H+ + CPD-19853
  55980, rxn54001; Rhea 55980, 55981, 55982, 55983
H2O + N(4)-(alpha-D-Glc-(1->2)-alpha-D-Glc-(1->3)-alpha-D-Glc-(1->3)-alpha-D-Man-(1->2)-alpha-D-Man-(1->2)-alpha-D-Man-(1->3)-[alpha-D-Man-(1->2)-alpha-D-Man-(1->3)-[alpha-D-Man-(1->2)-alpha-D-Man-(1->6)]-alpha-D-Man-(1->6)]-beta-D-Man-(1->4)-beta-D-GlcNAc-(1->4)-alpha-D-GlcNAc)-L-asparaginyl-[protein] <=> beta-D-Glucose + N(4)-(alpha-D-Glc-(1->3)-alpha-D-Glc-(1->3)-alpha-D-Man-(1->2)-alpha-D-Man-(1->2)-alpha-D-Man-(1->3)-[alpha-D-Man-(1->2)-alpha-D-Man-(1->3)-[alpha-D-Man-(1->2)-alpha-D-Man-(1->6)]-alpha-D-Man-(1->6)]-beta-D-Man-(1->4)-beta-D-GlcNAc-(1->4)-alpha-D-GlcNAc)-L-asparaginyl-[protein]
  55988, rxn54002; Rhea 55988, 55989, 55990, 55991; not balanced as written (CPDFORMERROR)
ATP + 1,2-dihexadecanoyl-sn-glycero-3-phospho-(1D-myo-inositol-5-phosphate) <=> ADP + H+ + 1,2-dihexadecanoyl-sn-glycero-3-phospho-(1D-myo-inositol-4,5-bisphosphate)
  55992, rxn54003; dG'0 -3.4 +/- 0.4 kcal/mol (eQuilibrator); Rhea 55992, 55993, 55994, 55995
H2O + N(4)-(alpha-D-Glc-(1->3)-alpha-D-Glc-(1->3)-alpha-D-Man-(1->2)-alpha-D-Man-(1->2)-alpha-D-Man-(1->3)-[alpha-D-Man-(1->2)-alpha-D-Man-(1->3)-[alpha-D-Man-(1->2)-alpha-D-Man-(1->6)]-alpha-D-Man-(1->6)]-beta-D-Man-(1->4)-beta-D-GlcNAc-(1->4)-alpha-D-GlcNAc)-L-asparaginyl-[protein] <=> beta-D-Glucose + N(4)-(alpha-D-Glc-(1->3)-alpha-D-Man-(1->2)-alpha-D-Man-(1->2)-alpha-D-Man-(1->3)-[alpha-D-Man-(1->2)-alpha-D-Man-(1->3)-[alpha-D-Man-(1->2)-alpha-D-Man-(1->6)]-alpha-D-Man-(1->6)]-beta-D-Man-(1->4)-beta-D-GlcNAc-(1->4)-alpha-D-GlcNAc)-L-asparaginyl-[protein]
  55996, rxn54004; Rhea 55996, 55997, 55998, 55999; not balanced as written (CPDFORMERROR)
H2O + N(4)-(alpha-D-Glc-(1->3)-alpha-D-Man-(1->2)-alpha-D-Man-(1->2)-alpha-D-Man-(1->3)-[alpha-D-Man-(1->2)-alpha-D-Man-(1->3)-[alpha-D-Man-(1->2)-alpha-D-Man-(1->6)]-alpha-D-Man-(1->6)]-beta-D-Man-(1->4)-beta-D-GlcNAc-(1->4)-alpha-D-GlcNAc)-L-asparaginyl-[protein] <=> beta-D-Glucose + N(4)-(alpha-D-Man-(1->2)-alpha-D-Man-(1->2)-alpha-D-Man-(1->3)-[alpha-D-Man-(1->2)-alpha-D-Man-(1->3)-[alpha-D-Man-(1->2)-alpha-D-Man-(1->6)]-alpha-D-Man-(1->6)]-beta-D-Man-(1->4)-beta-D-GlcNAc-(1->4)-alpha-D-GlcNAc)-L-asparaginyl-[protein] (N-glucan mannose isomer 9A1,2,3B1,2,3)
  56000, rxn54005; Rhea 56000, 56001, 56002, 56003; not balanced as written (CPDFORMERROR)
H2O + N(4)-(alpha-D-Man-(1->2)-alpha-D-Man-(1->2)-alpha-D-Man-(1->3)-[alpha-D-Man-(1->2)-alpha-D-Man-(1->3)-[alpha-D-Man-(1->2)-alpha-D-Man-(1->6)]-alpha-D-Man-(1->6)]-beta-D-Man-(1->4)-beta-D-GlcNAc-(1->4)-alpha-D-GlcNAc)-L-asparaginyl-[protein] (N-glucan mannose isomer 9A1,2,3B1,2,3) <=> beta-D-Mannose + N(4)-(alpha-D-Man-(1->2)-alpha-D-Man-(1->2)-alpha-D-Man-(1->3)-[alpha-D-Man-(1->3)-[alpha-D-Man-(1->2)-alpha-D-Man-(1->6)]-alpha-D-Man-(1->6)]-beta-D-Man-(1->4)-beta-D-GlcNAc-(1->4)-alpha-D-GlcNAc)-L-asparaginyl-[protein] (N-glucan mannose isomer 8A1,2,3B1,3)
  56004, rxn54006; Rhea 56004, 56005, 56006, 56007; not balanced as written (CPDFORMERROR)
4 H2O + N(4)-(alpha-D-Man-(1->2)-alpha-D-Man-(1->2)-alpha-D-Man-(1->3)-[alpha-D-Man-(1->2)-alpha-D-Man-(1->3)-[alpha-D-Man-(1->2)-alpha-D-Man-(1->6)]-alpha-D-Man-(1->6)]-beta-D-Man-(1->4)-beta-D-GlcNAc-(1->4)-alpha-D-GlcNAc)-L-asparaginyl-[protein] (N-glucan mannose isomer 9A1,2,3B1,2,3) <=> 4 beta-D-Mannose + N(4)-(alpha-D-Man-(1->3)-[alpha-D-Man-(1->3)-[alpha-D-Man-(1->6)]-alpha-D-Man-(1->6)]-beta-D-Man-(1->4)-beta-D-GlcNAc-(1->4)-beta-D-GlcNAc)-L-asparaginyl-[protein] (N-glucan mannose isomer 5A1,2)
  56008, rxn54007; Rhea 56008, 56009, 56010, 56011; not balanced as written (CPDFORMERROR)
H2O + N(4)-(alpha-D-Man-(1->2)-alpha-D-Man-(1->2)-alpha-D-Man-(1->3)-[alpha-D-Man-(1->2)-alpha-D-Man-(1->3)-[alpha-D-Man-(1->2)-alpha-D-Man-(1->6)]-alpha-D-Man-(1->6)]-beta-D-Man-(1->4)-beta-D-GlcNAc-(1->4)-alpha-D-GlcNAc)-L-asparaginyl-[protein] (N-glucan mannose isomer 9A1,2,3B1,2,3) <=> beta-D-Mannose + N(4)-{alpha-D-Man-(1->2)-alpha-D-Man-(1->3)-[alpha-D-Man-(1->2)-alpha-D-Man-(1->3)-[alpha-D-Man-(1->2)-alpha-D-Man-(1->6)]-alpha-D-Man-(1->6)]-beta-D-Man-(1->4)-beta-D-GlaNAc-(1->4)-beta-D-GlcNAc}-L-asparaginyl-[protein] (N-glucan mannose isomer 8A1,2,3B1,2)
  56012, rxn54008; Rhea 56012, 56013, 56014, 56015; not balanced as written (CPDFORMERROR)
H2O + N(4)-{alpha-D-Man-(1->2)-alpha-D-Man-(1->3)-[alpha-D-Man-(1->2)-alpha-D-Man-(1->3)-[alpha-D-Man-(1->2)-alpha-D-Man-(1->6)]-alpha-D-Man-(1->6)]-beta-D-Man-(1->4)-beta-D-GlaNAc-(1->4)-beta-D-GlcNAc}-L-asparaginyl-[protein] (N-glucan mannose isomer 8A1,2,3B1,2) <=> beta-D-Mannose + N(4)-(alpha-D-Man-(1->2)-alpha-D-Man-(1->3)-[alpha-D-Man-(1->2)-alpha-D-Man-(1->3)-[alpha-D-Man-(1->6)]-alpha-D-Man-(1->6)]-beta-D-Man-(1->4)-beta-D-GlcNAc-(1->4)-beta-D-GlcNAc)-L-asparaginyl-[protein] (N-glucan mannose isomer 7A1,2,3B2)
  56016, rxn54009; Rhea 56016, 56017, 56018, 56019; not balanced as written (CPDFORMERROR)
H2O + N(4)-(alpha-D-Man-(1->2)-alpha-D-Man-(1->3)-[alpha-D-Man-(1->2)-alpha-D-Man-(1->3)-[alpha-D-Man-(1->6)]-alpha-D-Man-(1->6)]-beta-D-Man-(1->4)-beta-D-GlcNAc-(1->4)-beta-D-GlcNAc)-L-asparaginyl-[protein] (N-glucan mannose isomer 7A1,2,3B2) <=> beta-D-Mannose + N(4)-(alpha-D-Man-(1->3)-[alpha-D-Man-(1->2)-alpha-D-Man-(1->3)-[alpha-D-Man-(1->6)]-alpha-D-Man-(1->6)]-beta-D-Man-(1->4)-beta-D-GlcNAc-(1->4)-beta-D-GlcNAc)-L-asparaginyl-[protein] (N-glucan mannose isomer 6A1,2B2)
  56020, rxn54010; Rhea 56020, 56021, 56022, 56023; not balanced as written (CPDFORMERROR)
H2O + N(4)-(alpha-D-Man-(1->3)-[alpha-D-Man-(1->2)-alpha-D-Man-(1->3)-[alpha-D-Man-(1->6)]-alpha-D-Man-(1->6)]-beta-D-Man-(1->4)-beta-D-GlcNAc-(1->4)-beta-D-GlcNAc)-L-asparaginyl-[protein] (N-glucan mannose isomer 6A1,2B2) <=> beta-D-Mannose + N(4)-(alpha-D-Man-(1->3)-[alpha-D-Man-(1->3)-[alpha-D-Man-(1->6)]-alpha-D-Man-(1->6)]-beta-D-Man-(1->4)-beta-D-GlcNAc-(1->4)-beta-D-GlcNAc)-L-asparaginyl-[protein] (N-glucan mannose isomer 5A1,2)
  56024, rxn54011; Rhea 56024, 56025, 56026, 56027; not balanced as written (CPDFORMERROR)
3 H2O + N(4)-(alpha-D-Man-(1->2)-alpha-D-Man-(1->2)-alpha-D-Man-(1->3)-[alpha-D-Man-(1->3)-[alpha-D-Man-(1->2)-alpha-D-Man-(1->6)]-alpha-D-Man-(1->6)]-beta-D-Man-(1->4)-beta-D-GlcNAc-(1->4)-alpha-D-GlcNAc)-L-asparaginyl-[protein] (N-glucan mannose isomer 8A1,2,3B1,3) <=> 3 beta-D-Mannose + N(4)-(alpha-D-Man-(1->3)-[alpha-D-Man-(1->3)-[alpha-D-Man-(1->6)]-alpha-D-Man-(1->6)]-beta-D-Man-(1->4)-beta-D-GlcNAc-(1->4)-beta-D-GlcNAc)-L-asparaginyl-[protein] (N-glucan mannose isomer 5A1,2)
  56028, rxn54012; Rhea 56028, 56029, 56030, 56031; not balanced as written (CPDFORMERROR)
H2O + N(4)-(alpha-D-Man-(1->2)-alpha-D-Man-(1->2)-alpha-D-Man-(1->3)-[alpha-D-Man-(1->3)-[alpha-D-Man-(1->2)-alpha-D-Man-(1->6)]-alpha-D-Man-(1->6)]-beta-D-Man-(1->4)-beta-D-GlcNAc-(1->4)-alpha-D-GlcNAc)-L-asparaginyl-[protein] (N-glucan mannose isomer 8A1,2,3B1,3) <=> beta-D-Mannose + N(4)-(alpha-D-Man-(1->2)-alpha-D-Man-(1->3)-[alpha-D-Man-(1->3)-[alpha-D-Man-(1->6)]-alpha-D-Man-(1->2)-alpha-D-Man-(1->6)]-beta-D-Man-(1->4)-beta-D-GlcNAc-(1->4)-beta-D-GlcNAc)-L-asparaginyl-[protein] (N-glucan mannose isomer 7A1,2,3B1)
  56032, rxn54013; Rhea 56032, 56033, 56034, 56035; not balanced as written (CPDFORMERROR)
H2O + N(4)-(alpha-D-Man-(1->2)-alpha-D-Man-(1->3)-[alpha-D-Man-(1->3)-[alpha-D-Man-(1->6)]-alpha-D-Man-(1->2)-alpha-D-Man-(1->6)]-beta-D-Man-(1->4)-beta-D-GlcNAc-(1->4)-beta-D-GlcNAc)-L-asparaginyl-[protein] (N-glucan mannose isomer 7A1,2,3B1) <=> beta-D-Mannose + N(4)-(alpha-D-Man-(1->2)-alpha-D-Man-(1->3)-[alpha-D-Man-(1->3)-[alpha-D-Man-(1->6)]-alpha-D-Man-(1->6)]-beta-D-Man-(1->4)-beta-D-GlcNAc-(1->4)-beta-D-GlcNAc)-L-asparaginyl-[protein] (N-glucan mannose isomer 6A1,2,3)
  56036, rxn54014; Rhea 56036, 56037, 56038, 56039; not balanced as written (CPDFORMERROR)
H2O + N(4)-(alpha-D-Man-(1->2)-alpha-D-Man-(1->3)-[alpha-D-Man-(1->3)-[alpha-D-Man-(1->6)]-alpha-D-Man-(1->6)]-beta-D-Man-(1->4)-beta-D-GlcNAc-(1->4)-beta-D-GlcNAc)-L-asparaginyl-[protein] (N-glucan mannose isomer 6A1,2,3) <=> beta-D-Mannose + N(4)-(alpha-D-Man-(1->3)-[alpha-D-Man-(1->3)-[alpha-D-Man-(1->6)]-alpha-D-Man-(1->6)]-beta-D-Man-(1->4)-beta-D-GlcNAc-(1->4)-beta-D-GlcNAc)-L-asparaginyl-[protein] (N-glucan mannose isomer 5A1,2)
  56040, rxn54015; Rhea 56040, 56041, 56042, 56043; not balanced as written (CPDFORMERROR)
H2O + N(4)-(alpha-D-Man-(1->2)-alpha-D-Man-(1->2)-alpha-D-Man-(1->3)-[alpha-D-Man-(1->3)-[alpha-D-Man-(1->2)-alpha-D-Man-(1->6)]-alpha-D-Man-(1->6)]-beta-D-Man-(1->4)-beta-D-GlcNAc-(1->4)-alpha-D-GlcNAc)-L-asparaginyl-[protein] (N-glucan mannose isomer 8A1,2,3B1,3) <=> beta-D-Mannose + N(4)-(alpha-D-Man-(1->2)-alpha-D-Man-(1->2)-alpha-D-Man-(1->3)-[alpha-D-Man-(1->3)-[alpha-D-Man-(1->6)]-alpha-D-Man-(1->6)]-beta-D-Man-(1->4)-beta-D-GlcNAc-(1->4)-beta-D-GlcNAc)-L-asparaginyl-[protein] (N-glucan mannose isomer 7A1,2,3B3)
  56044, rxn54016; Rhea 56044, 56045, 56046, 56047; not balanced as written (CPDFORMERROR)
2 H2O + N(4)-{beta-D-GlcNAc-(1->2)-alpha-D-Man-(1->3)-[alpha-D-Man-(1->3)-[alpha-D-Man-(1->6)]-alpha-D-Man-(1->6)]-beta-D-Man-(1->4)-beta-D-GlcNAc-(1->4)-beta-D-GlcNAc}-L-asparaginyl-[protein] <=> 2 alpha-D-Mannose + N(4)-{beta-D-GlcNAc-(1->2)-alpha-D-Man-(1->3)-[alpha-D-Man-(1->6)]-beta-D-Man-(1->4)-beta-D-GlcNAc-(1->4)-beta-D-GlcNAc}-L-asparaginyl-[protein]
  56052, rxn54017; Rhea 56052, 56053, 56054, 56055; not balanced as written (CPDFORMERROR)
H+ + Palmitate + Sulfur-Acceptors <=> CO2 + Pentadecane
  56060, rxn54018; Rhea 56060, 56061, 56062, 56063; not balanced as written (MI:R:-1)
UDP-xylose + 3-O-(beta-D-glucosyl)-L-seryl-[EGF-like domain protein] <=> UDP + H+ + 3-O-[alpha-D-xylosyl-(1->3)-beta-D-glucosyl]-L-seryl-[EGF-like domain protein]
  56064, rxn54019; Rhea 56064, 56065, 56066, 56067; not balanced as written (CPDFORMERROR)
UDP-D-galactopyranose + an N-acetyl-alpha-D-glucosaminyl derivative <=> UDP + H+ + a beta-D-galactosyl-(1->3)-N-acetyl-alpha-D-glucosaminyl derivative
  56068, rxn54020; Rhea 56068, 56069, 56070, 56071
alpha-N-Acetylneuraminyl-2,3-beta-D-galactosyl-1,4-N-acetyl-D- glucosaminyl-glycoprotein + GDP-beta-L-fucose <=> GDP + H+ + an alpha-Neu5Ac-(2->3)-beta-D-Gal-(1->4)-[alpha-L-Fuc-(1->3)]-beta-D-GlcNAc derivative
  56076, rxn54021; Rhea 56076, 56077, 56078, 56079
CDPcholine + [Rab1 protein]-L-serine <=> CMP + H+ + [Rab1 protein]-O-phosphocholine-L-serine
  56080, rxn54022; Rhea 56080, 56081, 56082, 56083; not balanced as written (CPDFORMERROR)
H2O + [Rab1 protein]-O-phosphocholine-L-serine <=> H+ + Phosphocholine + [Rab1 protein]-L-serine
  56084, rxn54023; Rhea 56084, 56085, 56086, 56087; not balanced as written (CPDFORMERROR)
CMP-N-acetylneuraminate + globoside MSGG <=> CMP + H+ + globoside DSGG
  56088, rxn54024; Rhea 56088, 56089, 56090, 56091
H+ + Bilirubin + oxidized coenzyme F420-(gamma-L-Glu)(n) <=> Biliverdin + reduced coenzyme F420-(gamma-L-Glu)(n)
  56092, rxn54025; Rhea 56092, 56093, 56094, 56095; not balanced as written (CPDFORMERROR)
ATP + H+ + [protein]-C-terminal Gly-Gly <=> PPi + [protein]-C-terminal Gly-Gly-AMP
  56096, rxn54026; Rhea 56096, 56097, 56098, 56099; not balanced as written (CPDFORMERROR)
ATP + H+ + [small archaeal modifier protein]-C-terminal Gly-Gly <=> PPi + [small archaeal modifier protein]-C-terminal Gly-Gly-AMP
  56100, rxn54027; Rhea 56100, 56101, 56102, 56103; not balanced as written (CPDFORMERROR)
2 O2 + 4 H+ + 4,4'-Diaponeurosporene + 2 Donor-H2 <=> 3 H2O + 4,4'-Diaponeurosporen-4-al + 2 Sulfur-Acceptors
  56104, rxn54028; Rhea 56104, 56105, 56106, 56107; not balanced as written (CI:-4)
O2 + Genistein + reduced [NADPH--hemoprotein reductase] <=> H2O + H+ + 2'-Hydroxygenistein + oxidized [NADPH--hemoprotein reductase]
  56108, rxn54029; Rhea 56108, 56109, 56110, 56111; not balanced as written (CPDFORMERROR)
H2O + DMAPP + Lycopene + Sulfur-Acceptors <=> PPi + 2 H+ + Donor-H2 + nonaflavuxanthin
  56124, rxn54030; Rhea 56124, 56125, 56126, 56127; not balanced as written (CI:2)
H2O + DMAPP + Sulfur-Acceptors + nonaflavuxanthin <=> PPi + 2 H+ + Donor-H2 + flavuxanthin
  56128, rxn54031; Rhea 56128, 56129, 56130, 56131; not balanced as written (CI:2)
(5R)-5,6-dihydro-5-(thymidin-7-yl)thymidine (in DNA) <=> a thymidine dimer in DNA
  56132, rxn54032; Rhea 56132, 56133, 56134, 56135; not balanced as written (CPDFORMERROR)
H+ + Nitrate + a quinol <=> H2O + Nitrite + a_quinone
  56144, rxn54033; Rhea 56144, 56145, 56146, 56147
Palmitoyl-CoA + Glycerophosphocholine <=> CoA + hexadecanoyl-sn-glycero-3-phosphocholine
  56148, rxn54034; Rhea 56148, 56149, 56150, 56151; not balanced as written (MI:C:-16/H:-32/O:-1/R:2)
Glycerophosphocholine + Linoleoyl-CoA <=> CoA + (9Z,12Z-octadecadienoyl)-sn-glycero-3-phosphocholine
  56152, rxn54035; Rhea 56152, 56153, 56154, 56155; not balanced as written (MI:C:-18/H:-32/O:-1/R:2)
Glycerophosphocholine + 12-hydroxy-9-octadecenoyl-CoA <=> CoA + (12R-hydroxy-9Z-octadecenoyl)-sn-glycero-3-phosphocholine
  56156, rxn54036; Rhea 56156, 56157, 56158, 56159; not balanced as written (MI:C:-18/H:-34/O:-2/R:2)
UDPglucuronate + an archaeal dolichyl alpha-D-glucosyl phosphate <=> UDP + H+ + an archaeal dolichyl beta-D-glucuronosyl-(1->4)-alpha-D-glucosyl phosphate
  56160, rxn54037; Rhea 56160, 56161, 56162, 56163; not balanced as written (CPDFORMERROR)
Glycerophosphocholine + alpha-Linolenoyl-CoA <=> CoA + (9Z,12Z,15Z-octadecatrienoyl)-sn-glycero-3-phosphocholine
  56164, rxn54038; Rhea 56164, 56165, 56166, 56167; not balanced as written (MI:C:-18/H:-30/O:-1/R:2)
Oleoyl-CoA + Glycerophosphocholine <=> CoA + (9Z-octadecenoyl)-sn-glycero-3-phosphocholine
  56168, rxn54039; Rhea 56168, 56169, 56170, 56171; not balanced as written (MI:C:-18/H:-34/O:-1/R:2)
H2O + Sulfur-Acceptors + 8-demethyl-8-formylriboflavin 5'-phosphate <=> 3 H+ + Donor-H2 + 8-carboxy-8-demethylriboflavin 5'-phosphate
  56176, rxn54040; Rhea 56176, 56177, 56178, 56179; not balanced as written (CI:2)
H2O + L-Glutamate + 2 Sulfur-Acceptors + 8-carboxy-8-demethylriboflavin 5'-phosphate <=> CO2 + 2-Oxoglutarate + 4 H+ + 2 Donor-H2 + 8-amino-8-demethylriboflavin 5'-phosphate
  56180, rxn54041; Rhea 56180, 56181, 56182, 56183; not balanced as written (CI:4)
UDP-D-galactopyranose + globoside Gb4Cer <=> UDP + H+ + globoside NOR1
  56184, rxn54042; Rhea 56184, 56185, 56186, 56187
UDP-N-acetylglucosamine + 3-O-[N-acetyl-beta-D-glucosaminyl-(1->3)-N-acetyl-alpha-D-galactosaminyl]-L-seryl-[protein] <=> UDP + H+ + 3-O-[N-acetyl-beta-D-glucosaminyl-(1->3)-[N-acetyl-beta-D-glucosaminyl-(1->6)]-N-acetyl-alpha-D-galactosaminyl]-L-seryl-[protein]
  56188, rxn54043; Rhea 56188, 56189, 56190, 56191; not balanced as written (CPDFORMERROR)
UDP-N-acetylglucosamine + 3-O-[N-acetyl-beta-D-glucosaminyl-(1->3)-N-acetyl-alpha-D-galactosaminyl]-L-threonyl-[protein] <=> UDP + H+ + 3-O-[N-acetyl-beta-D-glucosaminyl-(1->3)-[N-acetyl-beta-D-glucosaminyl-(1->6)]-N-acetyl-alpha-D-galactosaminyl]-L-threonyl-[protein]
  56192, rxn54044; Rhea 56192, 56193, 56194, 56195; not balanced as written (CPDFORMERROR)
UDP-D-galactopyranose + 3-O-[N-acetyl-alpha-D-galactosaminyl]-L-threonyl-[protein] <=> UDP + H+ + O(3)-[beta-D-galactosyl-(1->3)-N-acetyl-alpha-D-galactosaminyl]-L-threonyl-[protein]
  56196, rxn54045; Rhea 56196, 56197, 56198, 56199; not balanced as written (CPDFORMERROR)
UDP-D-galactopyranose + 3-O-[N-acetyl-alpha-D-galactosaminyl]-L-seryl-[protein] <=> UDP + H+ + O(3)-[beta-D-galactosyl-(1->3)-N-acetyl-alpha-D-galactosaminyl]-L-seryl-[protein]
  56200, rxn54046; Rhea 56200, 56201, 56202, 56203; not balanced as written (CPDFORMERROR)
CMP-N-acetylneuraminate + O(3)-[beta-D-galactosyl-(1->3)-N-acetyl-alpha-D-galactosaminyl]-L-seryl-[protein] <=> CMP + H+ + 3-O-[N-acetyl-alpha-neuraminyl-(2->3)-beta-D-galactosyl-(1->3)-N-acetyl-alpha-D-galactosaminyl]-L-seryl-[protein]
  56204, rxn54047; Rhea 56204, 56205, 56206, 56207; not balanced as written (CPDFORMERROR)
CMP-N-acetylneuraminate + O(3)-[beta-D-galactosyl-(1->3)-N-acetyl-alpha-D-galactosaminyl]-L-threonyl-[protein] <=> CMP + H+ + 3-O-[N-acetyl-alpha-neuraminyl-(2->3)-beta-D-galactosyl-(1->3)-N-acetyl-alpha-D-galactosaminyl]-L-threonyl-[protein]
  56208, rxn54048; Rhea 56208, 56209, 56210, 56211; not balanced as written (CPDFORMERROR)
UDP-N-acetylglucosamine + O(3)-[beta-D-galactosyl-(1->3)-N-acetyl-alpha-D-galactosaminyl]-L-seryl-[protein] <=> UDP + H+ + 3-O-{beta-D-galactosyl-(1->3)-[N-acetyl-beta-D-glucosaminyl-(1->6)]-N-acetyl-alpha-D-galactosaminyl}-L-seryl-[protein]
  56212, rxn54049; Rhea 56212, 56213, 56214, 56215; not balanced as written (CPDFORMERROR)
UDP-N-acetylglucosamine + O(3)-[beta-D-galactosyl-(1->3)-N-acetyl-alpha-D-galactosaminyl]-L-threonyl-[protein] <=> UDP + H+ + 3-O-{beta-D-galactosyl-(1->3)-[N-acetyl-beta-D-glucosaminyl-(1->6)]-N-acetyl-alpha-D-galactosaminyl}-L-threonyl-[protein]
  56216, rxn54050; Rhea 56216, 56217, 56218, 56219; not balanced as written (CPDFORMERROR)
UDP-N-acetylglucosamine + 3-O-{beta-D-galactosyl-(1->3)-[N-acetyl-beta-D-glucosaminyl-(1->6)]-N-acetyl-alpha-D-galactosaminyl}-L-seryl-[protein] <=> UDP + H+ + 3-O-{beta-D-GlcNAc-(1->3)-beta-D-Gal-(1->3)-[beta-D-GlcNAc-(1->6)]-alpha-D-GalNAc}-L-seryl-[protein]
  56220, rxn54051; Rhea 56220, 56221, 56222, 56223; not balanced as written (CPDFORMERROR)
UDP-N-acetylglucosamine + 3-O-{beta-D-galactosyl-(1->3)-[N-acetyl-beta-D-glucosaminyl-(1->6)]-N-acetyl-alpha-D-galactosaminyl}-L-threonyl-[protein] <=> UDP + H+ + 3-O-{beta-D-GlcNAc-(1->3)-beta-D-Gal-(1->3)-[beta-D-GlcNAc-(1->6)]-alpha-D-GalNAc}-L-threonyl-[protein]
  56224, rxn54052; Rhea 56224, 56225, 56226, 56227; not balanced as written (CPDFORMERROR)
Glycerophosphocholine + 16:1-delta9-CoA <=> CoA + (9Z-hexadecenoyl)-sn-glycero-3-phosphocholine
  56228, rxn54053; Rhea 56228, 56229, 56230, 56231; not balanced as written (MI:C:-16/H:-30/O:-1/R:2)
H2O + Pectate <=> Digalacturonate + [(1->4)-alpha-D-galacturonosyl](n-2)
  56232, rxn54054; Rhea 56232, 56233, 56234, 56235; not balanced as written (CPDFORMERROR)
Glycerophosphocholine + 1-(9Z-octadecenoyl)-sn-glycero-3-phosphoethanolamine <=> Glycerophosphoethanolamine + (9Z-octadecenoyl)-sn-glycero-3-phosphocholine
  56236, rxn54055; Rhea 56236, 56237, 56238, 56239; not balanced as written (MI:C:-18/H:-34/O:-1/R:2)
1,2-dioctanoyl-sn-glycero-3-phosphocholine + all-trans-retinol--[retinol-binding protein] <=> 2-octanoyl-sn-glycero-3-phosphocholine + all-trans-retinyl octanoate + apo--[retinol-binding protein]
  56240, rxn54056; Rhea 56240, 56241, 56242, 56243; not balanced as written (CPDFORMERROR)
1,2-dihexadecanoyl-sn-glycero-3-phosphocholine + all-trans-retinol--[retinol-binding protein] <=> Retinol palmitate + 2-hexadecanoyl-sn-glycero-3-phosphocholine + apo--[retinol-binding protein]
  56244, rxn54057; Rhea 56244, 56245, 56246, 56247; not balanced as written (CPDFORMERROR)
dilauroyl lecithin + all-trans-retinol--[retinol-binding protein] <=> 2-dodecanoyl-sn-glycero-3-phosphocholine + all-trans-retinyl dodecanoate + apo--[retinol-binding protein]
  56248, rxn54058; Rhea 56248, 56249, 56250, 56251; not balanced as written (CPDFORMERROR)
UDP-N-acetylglucosamine + 3-O-[N-acetyl-beta-D-glucosaminyl-(1->2)-alpha-D-mannosyl]-L-seryl-[protein] <=> UDP + H+ + O(3)-{N-acetyl-beta-D-glucosaminyl-(1->2)-[N-acetyl-beta-D-glucosaminyl-(1->6)]-alpha-D-mannosyl}-L-seryl-[protein]
  56252, rxn54059; Rhea 56252, 56253, 56254, 56255; not balanced as written (CPDFORMERROR)
UDP-N-acetylglucosamine + 3-O-[N-acetyl-beta-D-glucosaminyl-(1->2)-alpha-D-mannosyl]-L-threonyl-[protein] <=> UDP + H+ + O(3)-{N-acetyl-beta-D-glucosaminyl-(1->2)-[N-acetyl-beta-D-glucosaminyl-(1->6)]-alpha-D-mannosyl}-L-threonyl-[protein]
  56256, rxn54060; Rhea 56256, 56257, 56258, 56259; not balanced as written (CPDFORMERROR)
4 UDP-D-galactopyranose + N(4)-{beta-D-GlcNAc-(1->2)-[beta-D-GlcNAc-(1->4)]-alpha-D-Man-(1->3)-[beta-D-GlcNAc-(1->2)-[beta-D-GlcNAc-(1->6)]-alpha-D-Man-(1->6)]-beta-D-Man-(1->4)-beta-D-GlcNAcl-(1->4)-beta-D-GlcNAc}-L-asparaginyl-[protein] <=> 4 UDP + 4 H+ + N(4)-{beta-D-Gal-(1->4)-beta-D-GlcNAc-(1->2)-[beta-D-Gal-(1->4)-beta-D-GlcNAc-(1->4)]-alpha-D-Man-(1->3)-[beta-D-Gal-(1->4)-beta-D-GlcNAc-(1->2)-[beta-D-Gal-(1->4)-beta-D-GlcNAc-(1->6)]-alpha-D-Man-(1->6)]-beta-D-Man-(1->4)-beta-D-GlcNAc-(1->4)-beta-D-GlcNAc}-L-asparaginyl-[protein]
  56260, rxn54061; Rhea 56260, 56261, 56262, 56263; not balanced as written (CPDFORMERROR)
CMP-N-acetylneuraminate + N(4)-{beta-D-Gal-(1->4)-beta-D-GlcNAc-(1->2)-[beta-D-Gal-(1->4)-beta-D-GlcNAc-(1->4)]-alpha-D-Man-(1->3)-[beta-D-Gal-(1->4)-beta-D-GlcNAc-(1->2)-[beta-D-Gal-(1->4)-beta-D-GlcNAc-(1->6)]-alpha-D-Man-(1->6)]-beta-D-Man-(1->4)-beta-D-GlcNAc-(1->4)-beta-D-GlcNAc}-L-asparaginyl-[protein] <=> CMP + H+ + N(4)-{beta-D-Gal-(1->4)-beta-D-GlcNAc-(1->2)-[beta-D-Gal-(1->4)-beta-D-GlcNAc-(1->4)]-alpha-D-Man-(1->3)-[alpha-Neu5Ac-(2->3)-beta-D-Gal-(1->4)-beta-D-GlcNAc-(1->2)-[beta-D-Gal-(1->4)-beta-D-GlcNAc-(1->6)]-alpha-D-Man-(1->6)]-beta-D-Man-(1->4)-beta-D-GlcNAc-(1->4)-beta-D-GlcNAc}-L-asparaginyl-[protein]
  56264, rxn54062; Rhea 56264, 56265, 56266, 56267; not balanced as written (CPDFORMERROR)
CMP-N-acetylneuraminate + N(4)-{beta-D-Gal-(1->4)-beta-D-GlcNAc-(1->2)-[beta-D-Gal-(1->4)-beta-D-GlcNAc-(1->4)]-alpha-D-Man-(1->3)-[alpha-Neu5Ac-(2->3)-beta-D-Gal-(1->4)-beta-D-GlcNAc-(1->2)-[beta-D-Gal-(1->4)-beta-D-GlcNAc-(1->6)]-alpha-D-Man-(1->6)]-beta-D-Man-(1->4)-beta-D-GlcNAc-(1->4)-beta-D-GlcNAc}-L-asparaginyl-[protein] <=> CMP + H+ + N(4)-{alpha-Neu5Ac-(2->6)-beta-D-Gal-(1->4)-beta-D-GlcNAc-(1->2)-[beta-D-Gal-(1->4)-beta-D-GlcNAc-(1->4)]-alpha-D-Man-(1->3)-[alpha-Neu5Ac-(2->3)-beta-D-Gal-(1->4)-beta-D-GlcNAc-(1->2)-[beta-D-Gal-(1->4)-beta-D-GlcNAc-(1->6)]-alpha-D-Man-(1->6)]-beta-D-Man-(1->4)-beta-D-GlcNAc-(1->4)-beta-D-GlcNAc}-L-asparaginyl-[protein]
  56268, rxn54063; Rhea 56268, 56269, 56270, 56271; not balanced as written (CPDFORMERROR)
H2O + Methanol + 4 Fe(III)-[cytochrome cL] <=> Formate + 5 H+ + 4 Fe(II)-[cytochrome cL]
  56272, rxn54064; Rhea 56272, 56273, 56274, 56275; not balanced as written (CPDFORMERROR)
ATP + L-Proline <=> PPi + 3'-L-prolyl-AMP
  56276, rxn54065; Rhea 56276, 56277, 56278, 56279
3'-L-prolyl-AMP + holo-[peptidyl-carrier protein] <=> AMP + L-prolyl-[peptidyl-carrier protein]
  56280, rxn54066; Rhea 56280, 56281, 56282, 56283; not balanced as written (CPDFORMERROR)
NADP + a (3R,4R)-4,2'-dihydroxyisoflavan <=> NADPH + H+ + a (3R)-2'-hydroxyisoflavanone
  56284, rxn54067; Rhea 56284, 56285, 56286, 56287
O2 + Albendazole + reduced [NADPH--hemoprotein reductase] <=> H2O + H+ + hydroxyalbendazole + oxidized [NADPH--hemoprotein reductase]
  56288, rxn54068; Rhea 56288, 56289, 56290, 56291; not balanced as written (CPDFORMERROR)
O2 + fenbendazole + reduced [NADPH--hemoprotein reductase] <=> H2O + H+ + 4'-hydroxyfenbendazole + oxidized [NADPH--hemoprotein reductase]
  56292, rxn54069; Rhea 56292, 56293, 56294, 56295; not balanced as written (CPDFORMERROR)
Mercaptopyruvate + L-cysteinyl-[protein] <=> Pyruvate + S-sulfanyl-L-cysteinyl-[protein]
  56296, rxn54070; Rhea 56296, 56297, 56298, 56299; not balanced as written (CPDFORMERROR)
thioredoxin-dithiol + S-sulfanyl-L-cysteinyl-[protein] <=> H+ + H2S + trdox + L-cysteinyl-[protein]
  56300, rxn54071; Rhea 56300, 56301, 56302, 56303; not balanced as written (CPDFORMERROR)
H2O + ATP + Rifampin => Phosphate + AMP + 2 H+ + 21-phosphorifampicin
  56304, rxn54072; Rhea 56304, 56305, 56306, 56307
O2 + (+)-Reticuline + reduced [NADPH--hemoprotein reductase] <=> 2 H2O + H+ + 1,2-Dehydroreticuline + oxidized [NADPH--hemoprotein reductase]
  56308, rxn54073; Rhea 56308, 56309, 56310, 56311; not balanced as written (CPDFORMERROR)
UDP-glucose + a 5-hydroxy anthocyanidin <=> UDP + H+ + an anthocyanin 5-O-beta-D-glucoside
  56320, rxn54074; Rhea 56320, 56321, 56322, 56323
L-cysteinyl-[protein] + (2'-deoxyribonucleoside 5'-methylphosphotriester)-DNA <=> H+ + S-methyl-L-cysteinyl-[protein] + 2'-deoxyribonucleotide-DNA
  56324, rxn54075; Rhea 56324, 56325, 56326, 56327; not balanced as written (CPDFORMERROR)
H2O + adenosine triphosphate adenosine monophosphate adenosine monophosphate <=> AMP + H+ + 5'-triphosphoadenylyl-(2'->5')-adenosine
  56328, rxn54076; Rhea 56328, 56329, 56330, 56331
H2O + 5'-triphosphoadenylyl-(2'->5')-adenosine <=> ATP + AMP + H+
  56332, rxn54077; Rhea 56332, 56333, 56334, 56335
2 O2 + ent-Isokaurene + 2 reduced [NADPH--hemoprotein reductase] <=> 2 H2O + 2 H+ + ent-isokaurene-2beta,3beta-diol + 2 oxidized [NADPH--hemoprotein reductase]
  56336, rxn54078; Rhea 56336, 56337, 56338, 56339; not balanced as written (CPDFORMERROR)
O2 + 2alpha-hydroxy-ent-isokaurene + reduced [NADPH--hemoprotein reductase] <=> H2O + H+ + ent-isokaurene-2beta,3beta-diol + oxidized [NADPH--hemoprotein reductase]
  56340, rxn54079; Rhea 56340, 56341, 56342, 56343; not balanced as written (CPDFORMERROR)
UDP-glucose + a 7-hydroxyisoflavone <=> UDP + Isoflavone-7-O-B-D-glucosides
  56344, rxn54080; Rhea 56344, 56345, 56346, 56347
NADPH + O2 + H+ + 13-Deoxycarminomycin => H2O + NADP + 13-dihydrocarminomycin
  56360, rxn54081; Rhea 56360, 56361, 56362, 56363
NADPH + O2 + H+ + 13-dihydrocarminomycin => 2 H2O + NADP + Carminomycin
  56364, rxn54082; Rhea 56364, 56365, 56366, 56367
2 O2 + 2 Cl- + 2 FADH2 + (1H-pyrrole-2-carbonyl)-[peptidyl-carrier protein] <=> 4 H2O + 2 FAD + (4,5-dichloro-1H-pyrrole-2-carbonyl)-[peptidyl-carrier protein]
  56380, rxn54083; Rhea 56380, 56381, 56382, 56383; not balanced as written (CPDFORMERROR)